Organism: Shewanella frigidimarina (strain NCIMB 400)

Member: Anhydro-N-acetylmuramic acid kinase, gene anmK (Sfri_2973), UniProt Q07YV2, EC 2.7.1.170
  1,6-anhydro-N-acetyl-beta-muramate + ATP + H2O = N-acetyl-D-muramate 6-phosphate + ADP + H(+) [RHEA:24952]
  Evidence for the pathway: by sequence model

Pathway: 1,6-anhydro-N-acetylmuramate degradation (amino-sugar metabolism) in Shewanella frigidimarina (strain NCIMB 400).
